MNXR118617: reaction in the MetaNetX namespace

Reaction: diphosphate (MNXM11) + 3-all trans-hexaprenyl-4-amino-5-methoxybenzoate (MNXM147379) = 4-amino-3-methoxybenzoate (MNXM148654) + all-trans-hexaprenyl diphosphate (MNXM726465)
Mass and charge balanced.
Compounds:
- diphosphate (MNXM11; chebi:33019), HO7P2, charge -3, SMILES [H]OP(=O)([O-])OP(=O)([O-])[O-]
- 3-all trans-hexaprenyl-4-amino-5-methoxybenzoate (MNXM147379; metacycM:CPD-15192), C38H56NO3, charge -1, SMILES COC1=C(N)C(C/C=C(\C)CC/C=C(\C)CC/C=C(\C)CC/C=C(\C)CC/C=C(\C)CCC=C(C)C)=CC(C(=O)[O-])=C1
- 4-amino-3-methoxybenzoate (MNXM148654; metacycM:CPD-15216), C8H8NO3, charge -1, SMILES COC1=CC(C(=O)[O-])=CC=C1N
- all-trans-hexaprenyl diphosphate (MNXM726465; chebi:58179), C30H49O7P2, charge -3, SMILES CC(C)=CCC/C(C)=C/CC/C(C)=C/CC/C(C)=C/CC/C(C)=C/CC/C(C)=C/COP(=O)([O-])OP(=O)([O-])[O-]

The same reaction in each source database:
- ModelSEED rxn46729: all-trans-Hexaprenyl diphosphate + 4-amino-3-methoxybenzoate = PPi + H+ + 3-hexaprenyl-4-amino-5-methoxybenzoate
